(3R)-hydroxy-(23Z,26Z,29Z,32Z)-octatriacontatetraenoyl-CoA (cpd40728) in ModelSEED biochemistry

formula C59H98N7O18P3S, charge -4; SMILES CCCCC/C=C\C/C=C\C/C=C\C/C=C\CCCCCCCCCCCCCCCCCCC[C@@H](O)CC(=O)SCCNC(=O)CCNC(=O)[C@H](O)C(C)(C)COP(=O)([O-])OP(=O)([O-])OC[C@H]1O[C@@H](n2cnc3c(N)ncnc32)[C@H](O)[C@@H]1OP(=O)([O-])[O-]; InChIKey JVYBMQPWZSJJSQ-FNQBGYQWSA-J

Synonyms: (3R,23Z,26Z,29Z,32Z)-3-hydroxyoctatriacontatetraenoyl-coenzyme A(4-); (R)-3-OH-C38:4(omega-6)-CoA(4-); (R)-3-hydroxy-(23Z,26Z,29Z,32Z)-octatriacontatetraenoyl-CoA(4-); (R)-3-hydroxy-(23Z,26Z,29Z,32Z)-octatriacontatetraenoyl-coenzyme A(4-); 3'-phosphonatoadenosine 5'-{3-[(3R)-3-hydroxy-4-({3-[(2-{[(3R,23Z,26Z,29Z,32Z)-3-hydroxyoctatriaconta-23,26,29,32-tetraenoyl]sulfanyl}ethyl)amino]-3-oxopropyl}amino)-2,2-dimethyl-4-oxobutyl] diphosphate}; D-3-hydroxy-(23Z,26Z,29Z,32Z)-octatriacontatetraenoyl-CoA(4-)

ChEBI 76440

Formed in:
- NADPH + H+ + 3-oxo-(23Z,26Z,29Z,32Z)-octatriacontatetraenoyl-CoA <=> NADP + (3R)-hydroxy-(23Z,26Z,29Z,32Z)-octatriacontatetraenoyl-CoA (rxn50983)
Consumed in:
- (3R)-hydroxy-(23Z,26Z,29Z,32Z)-octatriacontatetraenoyl-CoA <=> H2O + (2E,23Z,26Z,29Z,32Z)-octatriacontapentaenoyl-CoA (rxn50984)